EC 1.14.14.167: (13S,14R)-13-O-acetyl-1-hydroxy-N-methylcanadine 8-hydroxylase

Other names: CYP82X1
Class: Oxidoreductases (EC 1.-.-.-) > Acting on paired donors, with incorporation or reduction of molecular oxygen. The oxygen incorporated need not be derived from O2 (EC 1.14.-.-) > With reduced flavin or flavoprotein as one donor, and incorporation of one atom of oxygen (EC 1.14.14.-)
Reaction catalysed:
- (13S,14R)-13-O-acetyl-1-hydroxy-N-methylcanadine + reduced [NADPH--hemoprotein reductase] + O2 = (13S,14R)-13-O-acetyl-1,8-dihydroxy-N-methylcanadine + oxidized [NADPH--hemoprotein reductase] + H2O + H(+)
Rhea reactions: (13S,14R)-13-O-acetyl-1-hydroxy-N-methylcanadine + reduced [NADPH--hemoprotein reductase] + O2 = (13S,14R)-13-O-acetyl-1,8-dihydroxy-N-methylcanadine + oxidized [NADPH--hemoprotein reductase] + H2O + H(+) (RHEA:57388)
Comments:
- This cytochrome P450 (heme-thiolate) enzyme, characterized from the plant Papaver somniferum (opium poppy), participates in the biosynthesis of the isoquinoline alkaloid noscapine.
Cofactors recorded on its proteins: heme (1)
Pathways recorded on its proteins:
- Alkaloid biosynthesis (1)

Swiss-Prot proteins (1 in 1 organisms):
- Papaver somniferum (Opium poppy): CYP82X1 (I3V6B7)
